# BEX4
Type: protein
Organism: Homo sapiens
Identifier: Q9NWD9
Protein name: Protein BEX4

Curated causal relations that act on it:
1. PLK1 (Serine/threonine-protein kinase PLK1) up-regulates the activity of BEX4 by phosphorylation at Thr107 (RHYMRFQtPEPDNHY).
  Evidence (PMID 30367032; Homo sapiens): In addition, the inhibition of PLK1 activity by BI2536 treatment sharply reduced BEX4 protein, which was localized at the centrosomes in the HeLa cells or the GFP-BEX4 stable cell lines. PLK1 directly phosphorylates BEX4 at T107 and contributes to BEX4-induced aneuploidy.